MNXR130840: papain

Reaction: 2-Aminobenzoyl-LQ (MNXM163650) + PQ-3-nitrotyrosine-D (MNXM168900) = 2-Aminobenzoyl-LQPQ-3-nitrotyrosine-D (MNXM165814) + H2O (WATER)
Not balanced or not checked.
Compounds:
- 2-Aminobenzoyl-LQ (MNXM163650; sabiorkM:27054)
- PQ-3-nitrotyrosine-D (MNXM168900; sabiorkM:27064)
- 2-Aminobenzoyl-LQPQ-3-nitrotyrosine-D (MNXM165814; sabiorkM:27065)
- H2O (WATER; mnx:WATER), H2O, charge 0, SMILES [H]O[H]
EC numbers: 3.4.22.2 (papain)

The same reaction in each source database:
- SABIO-RK 11839: H2O + 2-Aminobenzoyl-LQPQ-3-nitrotyrosine-D = 2-Aminobenzoyl-LQ + PQ-3-nitrotyrosine-D
